FKBP8
Type: protein
Organism: Homo sapiens
Identifier: Q14318
Protein name: Peptidyl-prolyl cis-trans isomerase FKBP8

Curated causal relations that act on it:
- RHEB (GTP-binding protein Rheb) down-regulates FKBP8 by binding.
  Evidence (PMID 17991864; Homo sapiens): Rheb interacts directly with fkbp38 and prevents its association with mtor in a guanosine 5'-triphosphate (gtp)-dependent manner.
- RHEB (GTP-binding protein Rheb) down-regulates the activity of FKBP8 as a GTPase-activating protein.
  Evidence (PMID 19222999; Homo sapiens): Recent studies document that Rheb activates mTORC1 via direct, GTP-dependent interaction with the peptidyl-prolyl-cis/trans-isomerase FKBP38, which is proposed to act as an inhibitor of mTORC1.